# DCUN1D1
Organism: Homo sapiens
Identifier: Q96GG9
Protein name: DCN1-like protein 1

Regulation collected from pathway and interaction resources:
1. ATR (Serine/threonine-protein kinase ATR) acts on DCUN1D1 [SPIKE; PMID 18077418]
2. NEDD4 (E3 ubiquitin-protein ligase NEDD4) activates DCUN1D1 [SIGNOR; PMID 21813641]
3. E2F4 (Transcription factor E2F4) regulates transcription of DCUN1D1 [HTRIdb; PMID 17531812]
4. FOXP3 (Forkhead box protein P3) regulates transcription of DCUN1D1 [HTRIdb; PMID 20554955]
5. hsa-miR-3148 targets the mRNA of DCUN1D1 [miRTarBase; PMID 34824636]
6. Monoubiquitination at Lys149 by NEDD4 [SIGNOR; PMID 21813641]
7. Monoubiquitination at Lys171 by NEDD4 [SIGNOR; PMID 21813641]
8. Binding partners, no direction known: ARRDC3 [HuRI, IntAct; PMID 25416956, 32296183]; CUL1 [HINT, InnateDB, Lit-BM-17; PMID 18826954, 19617556, 21813641, 21940857, 23201271, 24949976, 25411243, 29499133, 37339624, 21145461, 21247897, 24192928, 25349211, 26906416]; CUL2 [HINT, InnateDB; PMID 18826954, 19617556, 23201271, 28581483, 21145461]; CUL3 [HINT, InnateDB; PMID 18826954, 19617556, 23201271, 25349211, 26906416, 33961781, 21145461]; CUL4B [HINT, InnateDB; PMID 18826954, 19617556, 23201271, 31973889, 21145461]; CUL5 [HINT, InnateDB; PMID 18826954, 19617556, 23201271, 30587576, 21145461]; DAZAP2 [HPRD, HuRI, IntAct, SPIKE; PMID 16189514, 25416956, 32296183, 17145710]; LAPTM5 [HPRD, SPIKE; PMID 15231748]; LZTS2 [HuRI, IntAct; PMID 25416956, 32296183]; RNF11 [HPRD, SPIKE; PMID 15231748]; SMAD2 [HPRD, SPIKE; PMID 15231748]; TRIM39 [HPRD, HuRI, IntAct, SPIKE; PMID 16189514, 25416956, 27107012, 32296183, 17145710]; UBE2M [BioGRID, ELM, HINT, IntAct, Lit-BM-17; PMID 21940857, 29547693, 30803229, 23201271, 18826954, 19617556, 24949976, 26906416, 28581483, 29074978, 29499133, 33945681, 33961781, 35544948, 21145461, 25349211, 25411243]

Intercellular roles and location: intracellular